RHEA:71167: glycine(out) + Na(+)(out) + H(+)(in) = glycine(in) + Na(+)(in) + H(+)(out)

Left side:
- glycine [glycine zwitterion] (outside): CHEBI:57305; formula C2H5NO2, charge 0; SMILES [NH3+]CC(=O)[O-]
- Na(+) [sodium(1+)] (outside): CHEBI:29101; formula Na, charge 1; SMILES [Na+]
- H(+) [hydron] (inside): CHEBI:15378; formula H, charge 1; SMILES [H+]
Right side:
- glycine [glycine zwitterion] (inside): CHEBI:57305; formula C2H5NO2, charge 0; SMILES [NH3+]CC(=O)[O-]
- Na(+) [sodium(1+)] (inside): CHEBI:29101; formula Na, charge 1; SMILES [Na+]
- H(+) [hydron] (outside): CHEBI:15378; formula H, charge 1; SMILES [H+]
Reaction SMILES (left to right): [NH3+]CC(=O)[O-].[Na+].[H+]>>[NH3+]CC(=O)[O-].[Na+].[H+]
Status: approved, transport across a membrane, chemically balanced.
Cross-references: Reactome R-HSA-352182.4

Enzymes curated in Swiss-Prot (4 proteins, 4 organisms):
- Rattus norvegicus (Rat): Slc38a5, Sodium-coupled neutral amino acid transporter 5 (A2VCW5; physiological direction left-to-right and right-to-left; experimental; PMID:11698233, PMID:22821889, PMID:15218073)
- Bos taurus (Bovine): SLC38A5, Sodium-coupled neutral amino acid transporter 5 (Q5E9S9; physiological direction left-to-right and right-to-left; by similarity)
- Homo sapiens (Human): SLC38A5, Sodium-coupled neutral amino acid transporter 5 (Q8WUX1; physiological direction left-to-right and right-to-left; curator inference; PMID:11243884)
- Mus musculus (Mouse): Slc38a5, Sodium-coupled neutral amino acid transporter 5 (Q3U1J0; physiological direction left-to-right and right-to-left; by similarity)

Literature: PMID:11243884, PMID:22821889
